A compound

Properties
* Formula: C17H19ClN2O
* Exact mass: 302.1186
* Mol weight: 302.7986

Classification
* Pesticides > Pesticides > Herbicides > Urea herbicides

This compound is Cumyluron.
KEGG compound C18425

Cross-references
* CAS: 99485-76-4
* PubChem: 124489099
* ChEBI: 81738
